# CRL4-DCAF11 E3 ubiquitin ligase complex, CUL4A variant
Organism: Homo sapiens
Complex Portal accession: CPX-2403
Also called: CUL4(DCAF11) complex
Assembly: Heterotetramer

E3 ubiquitin ligase which catalyzes the transfer of ubiquitin from an E2 enzyme to a substrate bound to a substrate receptor DCAF11. The complex is active in the regulation of stress response in the cell by ubiquitinating and targetting for destruction the NFE2L2 (Q16236) transcription factor. Also plays a role in a mitotic surveillance pathway preventing the nucleosomal protein CENPA (P49450) from targeting to the non-centromeric regions. During early mitotic phase, newly synthesized CENPA is phosphorylated at Ser-68 by Cyclin B1-CDK1 complex (CPX-2007, CPX-2008). This is recognized by the ubiquitin ligase resulting in polyubiquitination and proteasome-mediated degradation of CENPA.

Properties: The cullin protein (CUL4A/B) acts as an assembly factor that provides a scaffold for assembly of a RING box-domain protein (RBX1), the adaptor protein (DDB1) and a substrate receptor known as a DCAFs (DDB1 and Cullin4-Associated Factor) recruited by DDB1 which in turn recognize specific substrate proteins for ubiquitination. DDB1 uses one of its three beta-propeller domains to anchor to the N-terminal region of CUL4 whilst the other two form an interwoven double-propeller U-shaped fold which provide a binding surface for DCAF proteins.

Gene Ontology: Cul4A-RING E3 ubiquitin ligase complex (GO:0031464); ubiquitin binding (GO:0043130); ubiquitin protein ligase activity (GO:0061630); regulation of mitotic cytokinesis (GO:1902412); regulation of cellular response to stress (GO:0080135)

Components:
1. RBX1 (E3 ubiquitin-protein ligase RBX1, UniProt P62877), 1 copy
2. CUL4A (Cullin-4A, UniProt Q13619)
3. DDB1 (DNA damage-binding protein 1, UniProt Q16531), 1 copy
4. DCAF11 (DDB1- and CUL4-associated factor 11, UniProt Q8TEB1), 1 copy

EC: 2.3.2.27
Reactome: R-HSA-976149
Evidence: biological system reconstruction evidence based on inference from background scientific knowledge used in manual assertion (ECO:0005547)
References: PMID 16949367, PMID 34758320, PMID 31586112